# Rbp2
Organism: Mus musculus
Protein name: Retinol-binding protein 2

Ligands in cell-cell communication lists:
1. Vitamin A: listed by MEBOCOST; metabolite transporter